Type: protein
Organism: Homo sapiens

Curated causal relations that act on it:
SMURF1 (E3 ubiquitin-protein ligase SMURF1) acts, with unknown effect, on [this protein] by ubiquitination.
  Evidence (PMID 20804422; in vitro): Recombinant proteins were used to profile substrate ubiquitination by the Smurf1 ubiquitin ligase on a global scale using protein microarrays. T Proteins ubiquitinated on the protein microarray were confirmed as potential substrates of the Smurf1 activity using an off chip in vitro ubiquitination assay.

Regulated entity: CCDC69
Identifier: A6NI79
Protein name: Coiled-coil domain-containing protein 69